Drug: Fleroxacin (JAN/USAN/INN)
KEGG drug D01716
Also called: Megalocin (TN); Megalone (TN)

## Properties
  Formula: C17H18F3N3O3
  Exact mass: 369.1300
  Mol weight: 369.34

## Efficacy
  Antibacterial, Nucleic acid biosynthesis inhibitor

## Targets
  DNA gyrase
  topoisomerase IV

## Class
  Antibacterial
  DG01550  Quinolone
  DG01549  Fluoroquinolone

## Classification
  Anatomical Therapeutic Chemical (ATC) classification > J ANTIINFECTIVES FOR SYSTEMIC USE > J01 ANTIBACTERIALS FOR SYSTEMIC USE > J01M QUINOLONE ANTIBACTERIALS > J01MA Fluoroquinolones > J01MA08 Fleroxacin
  Drug groups > Antibacterial > DG01550  Quinolone > DG01549  Fluoroquinolone
  Antimicrobials > Antibacterials > Nucleic acid synthesis inhibitor > Fluoroquinolone
  Antimicrobials abbreviations > Antibacterials > Nucleic acid synthesis inhibitor > Fluoroquinolone

## Comment
  Same as: C13179
  ATC code: J01MA08

## Cross-references
  CAS: 79660-72-3
  PubChem: 7848779
  LigandBox: D01716
  NIKKAJI: J23.768J
